One subsystem of Koduru2022 - Leuconostoc mesenteroides subsp. mesenteroides ATCC 8293 (BioModels MODEL2311240001), a genome-scale metabolic model of Leuconostoc mesenteroides subsp. mesenteroides ATCC 8293: 31 reactions and 23 genes.

1. acetyl-CoA C-acetyltransferase, EC 2.3.1.9
   2 Acetyl-CoA <-> Acetoacetyl-CoA + Coenzyme A  (cytoplasm)

2. Hydroxymethylglutaryl CoA synthase, EC 4.1.3.5
   Acetoacetyl-CoA + Acetyl-CoA + Water -> Coenzyme A + Proton + Hydroxymethylglutaryl-CoA  (cytoplasm)
   Genes: LEUM_RS05780

3. Hydroxymethylglutaryl CoA reductase, EC 1.1.1.34
   2 Proton + Hydroxymethylglutaryl-CoA + 2 Nicotinamide adenine dinucleotide phosphate - reduced -> Coenzyme A + (R)-Mevalonate + 2 Nicotinamide adenine dinucleotide phosphate  (cytoplasm)
   Genes: LEUM_RS01620

4. (R)-Mevalonate:NAD+ oxidoreductase (CoA-acetylating), EC 1.1.1.88
   Coenzyme A + (R)-Mevalonate + 2 Nicotinamide adenine dinucleotide -> 2 Proton + Hydroxymethylglutaryl-CoA + 2 Nicotinamide adenine dinucleotide - reduced  (cytoplasm)
   Genes: LEUM_RS01620

5. mevalonate kinase, EC 2.7.1.36
   Adenosine triphosphate + (R)-Mevalonate -> (R)-5-Phosphomevalonate + Adenosine diphosphate + Proton  (cytoplasm)
   Genes: mvk

6. phosphomevalonate kinase, EC 2.7.4.2
   (R)-5-Phosphomevalonate + Adenosine triphosphate -> (R)-5-Diphosphomevalonate + Adenosine diphosphate  (cytoplasm)
   Genes: LEUM_RS06770

7. diphosphomevalonate decarboxylase, EC 4.1.1.33
   (R)-5-Diphosphomevalonate + Adenosine triphosphate -> Adenosine diphosphate + Carbon dioxide + Isopentenyl diphosphate + Phosphate  (cytoplasm)
   Genes: mvaD

8. Dimethylallyl-diphosphate:isopentenyl-diphosphate dimethylallyltranstransferase, EC 2.5.1.1
   Dimethylallyl diphosphate + Isopentenyl diphosphate <-> Geranyl diphosphate + Diphosphate  (cytoplasm)
   Genes: LEUM_RS07840

9. Geranyl-diphosphate:isopentenyl-diphosphate geranyltrans-transferase, EC 2.5.1.10
   Geranyl diphosphate + Isopentenyl diphosphate <-> (2E,6E)-farnesyl diphosphate + Diphosphate  (cytoplasm)
   Genes: LEUM_RS07840

10. Squalene synthase, EC 2.5.1.21
   2 (2E,6E)-farnesyl diphosphate + Proton + Nicotinamide adenine dinucleotide phosphate - reduced <-> Nicotinamide adenine dinucleotide phosphate + 2 Diphosphate + Squalene  (cytoplasm)
   Genes: LEUM_RS05105

11. geranylgeranyl diphosphate synthase, EC 2.5.1.29
   (2E,6E)-farnesyl diphosphate + Isopentenyl diphosphate -> Geranylgeranyl diphosphate + Diphosphate  (cytoplasm)
   Genes: LEUM_RS01075

12. geranylgeranyl diphosphate synthase, EC 2.5.1.90
   (2E,6E)-farnesyl diphosphate + 5 Isopentenyl diphosphate -> all-trans-Octaprenyl diphosphate + 5 Diphosphate  (cytoplasm)
   Genes: LEUM_RS01075 and LEUM_RS07840

13. 1,4-dihydroxy-2-naphthoate octaprenyltransferase, EC 2.5.1.74
   1,4-Dihydroxy-2-naphthoate + Proton + all-trans-Octaprenyl diphosphate -> 2-Demethylmenaquinone + Carbon dioxide + Diphosphate  (cytoplasm)
   Genes: LEUM_RS08565

14. ubiquinone/menaquinone biosynthesis methyltransferase, EC 2.1.1.163
   2-Demethylmenaquinone + S-Adenosyl-L-methionine -> S-Adenosyl-L-homocysteine + Proton + Menaquinone  (cytoplasm)
   Genes: ubiE

15. Undecaprenyl diphosphate synthase, EC 2.5.1.31
   (2E,6E)-farnesyl diphosphate + 8 Isopentenyl diphosphate -> 8 Diphosphate + Undecaprenyl diphosphate  (cytoplasm)
   Genes: LEUM_RS03340

16. isopentenyl-diphosphate D-isomerase, EC 5.3.3.2
   Isopentenyl diphosphate <-> Dimethylallyl diphosphate  (cytoplasm)
   Genes: fni

17. prenyl transferase, EC 2.5.1.29
   Farnesyl diphosphate + 4 Isopentenyl diphosphate -> all trans Heptaprenyl diphosphate + 4 Diphosphate  (cytoplasm)
   Genes: LEUM_RS01075

18. 1,4-dihydroxy-2-naphthoate octaprenyltransferase, EC 2.5.1.74
   1,4-Dihydroxy-2-naphthoate + all trans Heptaprenyl diphosphate + Nicotinamide adenine dinucleotide -> 2-Demethylmenaquinone(7) + Carbon dioxide + Nicotinamide adenine dinucleotide - reduced + Diphosphate  (cytoplasm)
   Genes: LEUM_RS08565 or COBRAProtein513

19. S adenosylmethione2 demethylmenaquinone methyltransferase, EC 2.1.1.163
   2-Demethylmenaquinone(7) + S-Adenosyl-L-methionine -> S-Adenosyl-L-homocysteine + Proton + Menaquinone 7  (cytoplasm)
   Genes: ubiE

20. Farnesyl diphosphate Isopentenyl diphosphate farnesyl cistransferase, EC 2.5.1.1
   Farnesyl diphosphate + Isopentenyl diphosphate -> Diphosphate + Trans,trans,cis-Geranylgeranyl diphosphate  (cytoplasm)
   Genes: LEUM_RS03340

21. uroporphyrinogen decarboxylase (uroporphyrinogen III), EC 4.1.1.37
   4 Proton + Uroporphyrinogen III -> 4 Carbon dioxide + Coproporphyrinogen III  (cytoplasm)
   Genes: LEUM_RS00640

22. uroporphyrinogen decarboxylase (uroporphyrinogen I), EC 4.1.1.37
   4 Proton + Uroporphyrinogen I -> 4 Carbon dioxide + Coproporphyrinogen I  (cytoplasm)
   Genes: LEUM_RS00640

23. chorismate hydroxymutase, EC 5.4.99.6
   chorismate <-> Isochorismate  (cytoplasm)
   Genes: LEUM_RS03655

24. 2-succinyl-6-hydroxy-2,4-cyclohexadiene 1-carboxylate synthase, EC 2.2.1.9
   2-Oxoglutarate + Proton + Isochorismate -> Carbon dioxide + 2-Succinyl-5-enolpyruvyl-6-hydroxy-3-cyclohexene-1-carboxylate  (cytoplasm)
   Genes: menD

25. 2-succinyl-6-hydroxy-2,4-cyclohexadiene-1-carboxylate synthase, EC 4.2.99.20
   2-Succinyl-5-enolpyruvyl-6-hydroxy-3-cyclohexene-1-carboxylate -> (1R,6R)-6-Hydroxy-2-succinylcyclohexa-2,4-diene-1-carboxylate + Pyruvate  (cytoplasm)
   Genes: menH

26. O-succinylbenzoate synthase, EC 4.2.1.113
   (1R,6R)-6-Hydroxy-2-succinylcyclohexa-2,4-diene-1-carboxylate -> Water + 2-Succinylbenzoate  (cytoplasm)
   Genes: menC

27. o-succinylbenzoate-CoA ligase, EC 6.2.1.26
   Adenosine triphosphate + Coenzyme A + 2-Succinylbenzoate -> Adenosine monophosphate + Diphosphate + O-Succinylbenzoyl-CoA  (cytoplasm)
   Genes: LEUM_RS09835

28. naphthoate synthase, EC 4.1.3.36
   O-Succinylbenzoyl-CoA -> Coenzyme A + 1,4-Dihydroxy-2-naphthoate  (cytoplasm)
   Genes: menB

29. Adenosylcobyric acid synthase (glutamine-hydrolysing), EC 6.3.5.10
   Adenosyl cobyrinate diamide + 4 Adenosine triphosphate + 4 L-Glutamine + 4 Water <-> Adenosyl-cobyric acid + 4 Adenosine diphosphate + 4 L-Glutamate + 4 Proton + 4 Phosphate  (cytoplasm)
   Genes: LEUM_RS08725

30. protoporphyrinogen oxidase (aerobic), EC 1.3.3.4
   1.5 Oxygen + Protoporphyrinogen IX -> 3 Water + Protoporphyrin  (cytoplasm)
   Genes: prmC

31. Ferrochelatase, EC 4.99.1.1
   Ferrous ion + Protoporphyrin -> 2 Proton + Protoheme  (cytoplasm)
   Genes: hemH

Genes: LEUM_RS01620, ubiE, menD, LEUM_RS05780, LEUM_RS07840, LEUM_RS05105, LEUM_RS01075, LEUM_RS03340, LEUM_RS08565, mvk, LEUM_RS06770, mvaD, LEUM_RS00640, menB, menC, menH, hemH, fni, LEUM_RS03655, LEUM_RS09835, LEUM_RS08725, COBRAProtein513, prmC

Subsystem: Terpenoid compounds metabolism